Reaction: reduced [NADPH--hemoprotein reductase] + pratensein + O2 = oxidized [NADPH--hemoprotein reductase] + 5-hydroxypseudobaptigenin + 2 H2O
Not balanced or not checked.

The same reaction in each source database:
- Rhea: pratensein + reduced [NADPH--hemoprotein reductase] + O2 = 5-hydroxypseudobaptigenin + oxidized [NADPH--hemoprotein reductase] + 2 H2O + H(+)

Names: pseudobaptigenin synthase
EC numbers: 1.14.19.63 (pseudobaptigenin synthase)
Source identifiers: Rhea 28242
MetaNetX MNXR166537
